Organism: Escherichia coli K-12 MG1655
EC: 2.2.1.6
General function: Involved in acetolactate synthase activity
Specific function: 2 pyruvate = 2-acetolactate + CO(2)

Reactions
2-Acetolactate + Carbon dioxide <=> 2 Pyruvic acid (R00006; PMID 22102590)
2 Pyruvic acid => 2-Acetolactate + Carbon dioxide (R00006; PMID 22102590)

Pathways
2-Oxopent-4-enoate metabolism (PW001890); 2-Oxopent-4-enoate metabolism 2 (PW002035); Operon: acetolactate synthase III activation (PW001881); Pantothenate and CoA biosynthesis (PW000828); Secondary Metabolites: Valine and I-leucine biosynthesis from pyruvate (PW000978); Valine Biosynthesis (PW000812); isoleucine biosynthesis (PW000818)

Metabolites
(S)-2-Acetolactate; 2-Aceto-2-hydroxy-butyrate; 2-Acetolactate; 2-Ketobutyric acid; Carbon dioxide; Hydrogen ion; Pyruvic acid; Thiamine pyrophosphate

Gene Ontology
Function: acetolactate synthase activity; amino acid binding; binding; carboxylic acid binding; catalytic activity; transferase activity; transferase activity, transferring aldehyde or ketonic groups
Process: branched chain family amino acid biosynthetic process; cellular amino acid and derivative metabolic process; cellular amino acid biosynthetic process; cellular amino acid metabolic process; cellular metabolic process; metabolic process

References
PMID 9278503, PMID 16738553, PMID 1851954, PMID 2198273, PMID 6308579, PMID 1630901

Protein: Acetolactate synthase isozyme 3 small subunit (ilvH, b0078, UniProt P00894); also called ALS-III, Acetohydroxy-acid synthase III small subunit, AHAS-III